MNXR204269: reaction in the MetaNetX namespace

Reaction: FMNH2 + Iminoaspartate + 3 H(+) = FMN + L-aspartate
Mass and charge balanced.

The same reaction in each source database:
- VMH ASPO7: L-aspartate + FMN => h + Iminoaspartate + Reduced FMN
